MNXR170932: dolabradiene monooxygenase

Reaction: reduced [NADPH--hemoprotein reductase] + O2 + dolabradiene = oxidized [NADPH--hemoprotein reductase] + 15,16-epoxydolabrene + H2O
Not balanced or not checked.
Compounds:
- reduced [NADPH--hemoprotein reductase] (MNXM1090405; rheaG:11964)
- O2 (MNXM735438; chebi:15379), O2, charge 0, SMILES O=O
- dolabradiene (MNXM746535; chebi:141822), C20H32, charge 0, SMILES C=C[C@@]1(C)CC[C@]2(C)[C@H](CC[C@]3(C)C(=C)CCC[C@@H]23)C1
- oxidized [NADPH--hemoprotein reductase] (MNXM1090406; rheaG:11965)
- 15,16-epoxydolabrene (MNXM746534; chebi:141821), C20H32O, charge 0, SMILES C=C1CCC[C@H]2[C@]3(C)CC[C@](C)(C4CO4)C[C@H]3CC[C@]12C
- H2O (WATER; mnx:WATER), H2O, charge 0, SMILES [H]O[H]
EC numbers: 1.14.14.159 (dolabradiene monooxygenase)

The same reaction in each source database:
- Rhea 57516: dolabradiene + reduced [NADPH--hemoprotein reductase] + O2 = 15,16-epoxydolabrene + oxidized [NADPH--hemoprotein reductase] + H2O + H(+)
